Organism: Homo sapiens
Specific function: Facilitative glucose transporter; binds cytochalasin B with low affinity.

Gene Ontology
Cellular component: integral to membrane; plasma membrane
Molecular function: glucose transmembrane transporter activity

Protein: Solute carrier family 2, facilitated glucose transporter member 6 (gene SLC2A6, UniProt Q9UGQ3, HMDBP11767, locus 9q34); also called Glucose transporter type 6, Glucose transporter type 9, GLUT-6, GLUT-9